Affected Local Networks by RB1 and TP53 Inactivation Events
Characterization of Tumor-Suppressor Gene Inactivation Events in 33 Cancer Types. Peilin Jia, et al. Cell Rep. ;26(2):496-506.e3. PMC7375892, F5

(A) Affected network for RB1. Recurrent nodes that were significantly changed in ≥ 5 cancer types were selected to plot on the graph. Node color is proportional to the number of cancer types in which the gene was changed. The nodes shaded in green mainly function in the cell-cycle pathway, and the nodes shaded in pink are mainly from the DNA repair pathway.(B) Affected network for TP53. Recurrent nodes that were significantly changed in ≥ 2 cancer types were selected to plot on the graph. The shaded areas were for signaling pathway (blue) and cell-cycle pathway (red), respectively.

Possible Homo sapiens genes, matched automatically to the figure's text: ZWINT, NDC80, RAD54L, NUF2, DSN1, CDCA8, LMNB1, AURKA, RAD51, CENPA, CBX5, FEN1, TUBG1, BUB1, PRC1, TFDP1, AURKB, BLM, CHEK1, STK4, CDC20, RB1, PLK1, EZH2, MSH2, HDAC2, CDK1, BUB1B, ASF1B, DNMT1, FANCD2, CCNE1, BRCA1, CDKN1A, CDK2, CDKN2C, CDC7, MCM2, E2F1, FANCC, CHAF1B, DSCC1, PCNA, HDAC1, NCOR1, HAUS1, MYBL2, CCND1, POLH, CDT1, SRC, NCAPH, DNMT3B, MCM3, POLA1, CDKN2A, MSH6, SCAMP1, RFC4, DDB2, PTPN6, MDM2, CCNB1, GPS2, PTPRC, EGFR, HSPA4, CCNG1, GMNN, FAS, BTK, NOTCH1, RPL11, CCNE2, USP1, RPA1, RPL26, LCK, CALM1, MCM6, RPL3, PRIM1, SYK, POLE, ZAP70, RFC2, INPP5D
